Protein: Fos (Fos proto-oncogene, AP-1 transcription factor subunit)
Organism: Mus musculus
Source: PhosphoSitePlus regulatory sites
Protein type: DNA-binding; Motility/polarity/chemotaxis; Oncoprotein; Transcription factor
UniProt: P01101

Modified sites with a known effect (5):
- S32 phosphorylation: DSLSYYHsPADSFSS | function: intracellular localization | process: transcription, induced | PMID 34496234
- T232 phosphorylation: GGLPEAStPESEEAF | function: activity, induced | process: transcription, induced | PMID 8072547
- K265 sumoylation: SISNVELkAEPFDDF | function: molecular association, regulation | process: transcription, inhibited | other binding: DNA (disrupted) | PMID 23396363
- S362 phosphorylation: AAAHRKGsSSNEPSS | function: activity, induced; molecular association, regulation; protein stabilization | process: carcinogenesis, induced; transcription, altered; signaling pathway regulation | protein binding: ER-beta (induced) | note: c-FOS transcription inhibited | PMID 15719069; 21119595; 21565615
- S374 phosphorylation: PSSDSLSsPTLLAL_ | process: carcinogenesis, induced; cell differentiation, induced; signaling pathway regulation | PMID 21119595
